Diterpenoid biosynthesis

ModelSEED model template for mycobacteria. Each reaction is followed by the functional roles that bring it into a model.

Geranylgeranyl diphosphate <=> PPi + Casbene (rxn01488; conditional)
NADPH + O2 + Kaurenal <=> H2O + NADP + Kaurenic acid (rxn04167; conditional)
NADPH + O2 + H+ + Kaurenic acid <=> H2O + NADP + (-)-Kaur-16-en-7beta-ol-19-oic acid (rxn04168; conditional)
NADPH + O2 + H+ + (-)-Kaur-16-en-7beta-ol-19-oic acid <=> H2O + NADP + 6beta,7beta-Dihydroxykaurenoic acid (rxn04170; conditional)
Geranylgeranyl diphosphate <=> PPi + Taxa-4,11-diene (rxn04179; conditional)
Acetyl-CoA + Taxa-4(20),11(12)-dien-5alpha-ol <=> CoA + Taxa-4(20),11(12)-dien-5alpha-yl acetate (rxn04180; conditional)
NADPH + O2 + H+ + Taxa-4(20),11(12)-dien-5alpha-yl acetate <=> H2O + NADP + 5alpha-Acetoxytaxa-4(20),11(12)-dien-10beta-ol (rxn04182; conditional)
NADPH + O2 + H+ + 5alpha-Acetoxytaxa-4(20),11(12)-dien-10beta-ol => H2O + NADP + 10beta,14beta-dihydroxytaxa-4(20),11-dien-5alpha-yl acetate (rxn16708; gapfilling)
NADPH + O2 + H+ + Taxa-4(20),11(12)-dien-5alpha-ol <=> H2O + NADP + Taxa-4(20),11(12)-dien-5alpha,13alpha-diol (rxn04181; conditional)
Benzoyl-CoA + 10-Deacetyl-2-debenzoylbaccatin III <=> CoA + 10-Deacetylbaccatin III (rxn04183; conditional)
Acetyl-CoA + 10-Deacetylbaccatin III <=> CoA + Baccatin III (rxn04184; conditional)
Baccatin III + beta-Phenylalanoyl-CoA <=> CoA + 3'-N-Debenzoyl-2'-deoxytaxol (rxn12021; conditional)
Geranylgeranyl diphosphate => PPi + Fusicocca-2,10(14)-diene (rxn15987; gapfilling)
NADPH + O2 + H+ + ent-Isokaurene => H2O + NADP + ent-2alpha-Hydroxyisokaurene (rxn16702; gapfilling)
3 NADPH + 3 O2 + 2 H+ + 9beta-Pimara-7,15-diene => 4 H2O + 3 NADP + 9beta-Pimara-7,15-dien-19-oate (rxn16706; gapfilling)
9beta-Pimara-7,15-dien-19-oate <=> 3beta-Hydroxy-9beta-pimara-7,15-diene-19,6beta-olide (rxn15983; gapfilling)
NAD + 3beta-Hydroxy-9beta-pimara-7,15-diene-19,6beta-olide <=> NADH + H+ + Momilactone A (rxn14153; conditional)
  requires: momilactone-A synthase (EC 1.1.1.295)
NADPH + O2 + H+ + ent-Cassa-12,15-diene => H2O + NADP + ent-11beta-Hydroxycassa-12,15-diene (rxn16707; gapfilling)
H2O + Geranylgeranyl diphosphate => PPi + (13E)-Labda-7,13-dien-15-ol (rxn16714; gapfilling)
3 NADPH + 3 O2 + 2 H+ + Stemod-13(17)-ene => 4 H2O + 3 NADP + syn-Stemoden-19-oate (rxn16759; gapfilling)
H2O + Geranylgeranyl diphosphate => (13E)-8alpha-hydroxylabda-13-en-15-yl diphosphate (rxn22126; gapfilling)
NADP + 3beta-Hydroxy-9beta-pimara-7,15-diene-19,6beta-olide <=> NADPH + H+ + Momilactone A (rxn14239; conditional)
  requires: momilactone-A synthase (EC 1.1.1.295)